Organism: Mus musculus
Source: PhosphoSitePlus regulatory sites

Modified sites with a known effect (2):
- K17 ubiquitylation: TGDNLEQkILQVLSD | domain z-alpha | process: apoptosis, induced | note: induces apoptosis due to influenza A virus infection | PMID 28634194
- K43 ubiquitylation: KKCQVPKkTLNQVLY | domain z-alpha | process: apoptosis, induced | note: induces apoptosis due to influenza A virus infection | PMID 28634194

Protein: Zbp1 (Z-DNA binding protein 1)
Protein type: DNA-binding; Motility/polarity/chemotaxis
UniProt: Q9QY24
